Dimethylallyl diphosphate biosynthesis in Prochlorococcus marinus subsp. pastoris (strain CCMP1986 / NIES-2087 / MED4)

Class: Isoprenoid biosynthesis

Sub-pathway: dimethylallyl diphosphate from (2E)-4-hydroxy-3-methylbutenyl diphosphate
Step 1 of 1: 4-hydroxy-3-methylbut-2-enyl diphosphate reductase, gene ispH (PMM0264), UniProt Q7V329, EC 1.17.7.4
  isopentenyl diphosphate + 2 oxidized [2Fe-2S]-[ferredoxin] + H2O = (2E)-4-hydroxy-3-methylbut-2-enyl diphosphate + 2 reduced [2Fe-2S]-[ferredoxin] + 2 H(+) [RHEA:24488]
  dimethylallyl diphosphate + 2 oxidized [2Fe-2S]-[ferredoxin] + H2O = (2E)-4-hydroxy-3-methylbut-2-enyl diphosphate + 2 reduced [2Fe-2S]-[ferredoxin] + 2 H(+) [RHEA:24825]
  Cofactors: [4Fe-4S] cluster
  Function: Catalyzes the conversion of 1-hydroxy-2-methyl-2-(E)-butenyl 4-diphosphate (HMBPP) into a mixture of isopentenyl diphosphate (IPP) and dimethylallyl diphosphate (DMAPP). Acts in the terminal step of the DOXP/MEP pathway for isoprenoid precursor biosynthesis.
  Evidence for the pathway: by sequence model
